MNXR121251: reaction in the MetaNetX namespace

Reaction: GMP + a deoxyribonucleic acid + H(+) = a [DNA]-(3')-diphospho-(5')-guanosine + a 5'-dephospho-[DNA]
Mass and charge balanced.
Compounds:
- GMP (MNXM1101285; chebi:58115), C10H12N5O8P, charge -2, SMILES NC1=NC2=C(N=CN2[C@@H]2O[C@H](COP(=O)([O-])[O-])[C@@H](O)[C@H]2O)C(=O)N1
- a deoxyribonucleic acid (MNXM162317; metacycM:DNA-N), C10H14O14P3*4, charge -3, SMILES [*]OP(=O)([O-])OC[C@H]1O[C@@H]([*])C[C@@H]1OP(=O)([O-])OC[C@H]1O[C@@H]([*])C[C@@H]1OP(=O)([O-])O[*]
- H(+) (MNXM1; mnx:PROTON), H, charge 1, SMILES [H+]
- a [DNA]-(3')-diphospho-(5')-guanosine (MNXM163714; metacycM:DNA-with-3-prime-pp-5-prime-G-cap), C15H19N5O16P3*2, charge -3, SMILES [*]OP(=O)([O-])OC[C@H]1O[C@@H]([*])C[C@@H]1OP(=O)([O-])OP(=O)([O-])OC[C@H]1O[C@@H](N2C=NC3=C2N=C(N)NC3=O)[C@H](O)[C@@H]1O
- a 5'-dephospho-[DNA] (MNXM729142; metacycM:5-Dephospho-DNA), C5H8O6P*2, charge -1, SMILES [*]OP(=O)([O-])O[C@H]1C[C@H]([*])O[C@@H]1CO

The same reaction in each source database:
- MetaCyc RXN-17907: a [DNA]-(3')-diphospho-(5')-guanosine + a 5'-hydroxy-nucleotide-[DNA] = a deoxyribonucleic acid + GMP + H+
